Possible Homo sapiens genes, matched automatically to the figure's text: CD274, CD86, CD80, HLA-C, PRKAA1, PRKAA2, PRKAB1, PRKAB2, PRKAG1, PRKAG2, PRKAG3, RPS6KB1, RPS6KB2, MARK1, EPHB2, MAPK1, MAPK3, MAPK8, MAPK9, MAPK10, CRK, MAPK14, AIMP2, GRAP2, AHSA1, POLDIP2, MAPK11, MAPK12, MAPK13, NFKBIA, NFKB1, RELA, SYT1, GORASP1, WNK1

Caption: The pathway mechanism of PVLNs regulating dendritic cell differentiation
Paper: Plant-derived vesicle-like nanoparticles for immunomodulation: Mechanisms and applications. Simin Wang, et al. Bioact Mater. 2026 Jan;55(NA). PMC12481952, F3
Pathway figure: Plant-derived vesicle-like nanoparticles for immunomodulation: Mechanisms and applications
